Type: protein
Organism: Homo sapiens

Targets:
- [this protein] up-regulates the quantity of 2-phosphonato-D-glycerate(3-) (small molecule) by chemical modification. PMID 24786789
- [this protein] down-regulates the quantity of 3-phosphonato-D-glycerate(3-) (small molecule) by chemical modification. PMID 24786789

Regulator: PGAM1
Identifier: P18669
Protein name: Phosphoglycerate mutase 1